Organism: Gramella forsetii KT0803
Source: RegPrecise 3
Regulator type: Transcription factor
Size: 9 genes in 1 operons
Method: comparative genomics reconstruction; positions are relative to the first gene's start codon

Regulated operons:
- iscS-orf442-orf443-moaD-moeB-moaE-moaCB-moaA-moeA. Site: CGATATATATACAAATACATAACG at -33 (score 6.8). Genes: iscS (orf441): Cysteine desulfurase (EC 2.8.1.7); orf442: Putative dehydrogenase; orf443: Molybdopterin-guanine dinucleotide biosynthesis protein MobA; moaD (orf444): Molybdenum cofactor biosynthesis protein MoaD; moeB (orf445): Molybdopterin biosynthesis protein MoeB; moaE (orf446): Molybdenum cofactor biosynthesis protein MoaE; moaCB (orf447): Molybdenum cofactor biosynthesis fusion protein MoaC/MoaB; moaA (orf448): Molybdenum cofactor biosynthesis protein MoaA; moeA (orf449): Molybdopterin biosynthesis protein MoeA.

Regulon: ModE2 regulon
Biological process: Molybdopterin biosynthesis
Effector: Molybdate
Regulator family: ModE
Regulator locus tag: orf440
Regulog: ModE2 - Flavobacteria
